SynGO synapse annotation of Vcp
Organism: Rattus norvegicus
Type: Gene Ontology causal activity model
Rationale: VCP together with Neurofibromin regulates spine formation.. Experimental description: Culture and transfection of rat embryonic hippocampal and mouse embryonic cortical neurons were performed as described previously... p.8435

Annotated activities:
1. activity of Vcp [RNAi, cell-based assay, confocal microscopy, knockout, over expression analysis: PMID 22105171]
   part of: regulation of synapse organization (occurs in glutamatergic synapse (part of cerebral cortex)) [PMID 22105171]

2. activity of Vcp [RNAi, cell-based assay, confocal microscopy, knockout, over expression analysis: PMID 22105171]
   part of: regulation of synapse organization (occurs in glutamatergic synapse (part of hippocampal formation)) [PMID 22105171]

Gene products: Vcp